CREB-regulated transcription coactivator 3 (gene CRTC3, UniProt Q6UUV7, HMDBP08124, locus 15q26.1); also called TORC-3, Transducer of CREB protein 3, Transducer of regulated cAMP response element-binding protein 3

Organism: Homo sapiens
Location: Nucleus; Cytoplasm
General function: Involved in interspecies interaction between organisms
Specific function: Transcriptional coactivator for CREB1 which activates transcription through both consensus and variant cAMP response element (CRE) sites. Acts as a coactivator, in the SIK/TORC signaling pathway, being active when dephosphorylated and acts independently of CREB1 'Ser-133' phosphorylation. Enhances the interaction of CREB1 with TAF4. Regulates the expression of specific CREB-activated genes such as the steroidogenic gene, StAR. Potent coactivator of PPARGC1A and inducer of mitochondrial biogenesis in muscle cells. Also coactivator for TAX activation of the human T-cell leukemia virus type 1 (HTLV-1) long terminal repeats (LTR)

Associated metabolites:
Cyclic AMP

References:
PMID 14702039, PMID 15489334, PMID 18669648, PMID 19690332, PMID 18691976, PMID 17081983, PMID 18220336, PMID 12693554, PMID 14536081, PMID 14506290, PMID 15454081, PMID 15589160, PMID 16817901, PMID 16809310, PMID 16980408, PMID 17210223, PMID 15466468, PMID 17644518